Class: enzyme

Ligands:
1. Approved drug: phenelzine (inhibitor, inhibition; pIC50 7.7; human; PMID 20690686)
2. timolumab (antibody, binding, selective; pKd 9.4-9.9; human)
3. PXS-4681A (inhibitor, irreversible inhibition, selective; pKi 7.4; human; PMID 23943052)
4. PXS-4681A (inhibitor, irreversible inhibition, selective; pIC50 8.5; human; PMID 23943052)
5. PXS-4728A (inhibitor, inhibition, selective; pIC50 8.3; human; PMID 25889951)
6. mofegiline (inhibitor, inhibition; pIC50 7.7; human; PMID 23943052)

Target: amine oxidase copper containing 3
Family: Oxidoreductases
Genes: human AOC3; mouse Aoc3; rat Aoc3